Category: AuxillaryTransportUnit;NKAIN
Organism: Homo sapiens
Source: Surfaceome, subclasses

Members (3):
- NKAIN1, NKAIN2, NKAIN3